Pathway figure: Omega-3 fatty acids and dementia
Paper: Omega-3 fatty acids and dementia. Greg M. Cole, et al. Prostaglandins Leukot Essent Fatty Acids. ;81(0):213-221. PMC4019002, Figure 1
Automatic matches of the figure's words to Homo sapiens gene names (unchecked): IDE, IGF1, INSR, PDK1, PDK2, BAD, ELK1

Caption: As reviewed in and , DHA has multiple-reported neuroprotective and anti-Aβ effects. These include reducing Aβ production by increasing SorLA/ LR11, and non-amyloidogenic processing of amyloid precursor and decreasing γ-secretase. Aβ clearance may be improved by induction of transthyretin or IDE. The DHA metabolite NPD1 can also be neuroprotective by reducing pro-apoptotic proteins such as Bad. Further, DHA increases in PS and PDK/AKT docking will potentiate neuroprotective trophic factor signaling through insulin, IGF1, BDNF, and other trophic factors. BDNF itself is induced by DHA. Downstream from AKT, there are anti-apoptotic effects on Bad and caspases, and up-regulation of the Nrf2 pathway to ARE and antioxidant defense enzymes. Further, the major tau kinase GSK3 will be inhibited, limiting tau/ tangles, which may also contribute to reduced Aβ production. Finally, one in vivo report found DHA limited activation of another tau kinase (JNK) and accumulation of tau pathology
